Relations of Homo sapiens ANKRD30A in Comparative Toxicogenomics Database, through Pathway Commons

ANKRD30A is affected by 2-palmitoylglycerol [PMID 37199045]; aflatoxin B1 [PMID 30157460]; amosite asbestos [PMID 29626692]; benzo[a]pyrene [PMID 27901495]; bisphenol A [PMID 23019147]; butanal [PMID 26079696]; crocidolite asbestos [PMID 29626692]; cyclosporin A [PMID 20106945]; genistein [PMID 23019147]; pirinixic acid [PMID 17070643]; silicon dioxide [PMID 25895662]; valproic acid [PMID 29154799].